Variant: GPC4 mutation
KEGG variant 2239v1, Homo sapiens
Type: Loss of function
Gene: GPC4  glypican 4

## Variations
* mutations; OmimVar: 300168

## Networks
* IgSF CAM signaling (nt06546)

## Diseases
* Keipert syndrome (H02326)

## References
* Amor DJ et al. Pathogenic Variants in GPC4 Cause Keipert Syndrome. Am J Hum Genet 104:914-924 (2019) doi:10.1016/j.ajhg.2019.02.026
